BRAF
Organism: Homo sapiens

Complexes listed under this subunit:
RAF1-BRAF complex, RAS stimulated: RAF1, BRAF [CORUM, Compleat; PMID 16364920]
BRAF-CNK1 complex, not RAS stimulated: BRAF, CNKSR1 [CORUM, Compleat; PMID 15845549]
BRAF x2 [PDB; PDB:4mnf, PDB:4rzw, PDB:4wo5, PDB:3psb, PDB:4mbj, PDB:3q4c, PDB:7p3v, PDB:4xv2]